Pathway figure: CHROMOSOMAL INSTABILITY PATHWAY IN COLON CANCER
Paper: THE CHROMOSOMAL INSTABILITY PATHWAY IN COLON CANCER. Maria S. Pino, et al. Gastroenterology. ;138(6):2059-2072. PMC4243705, Figure 4
Candidate Homo sapiens genes, from OCR of the figure and alias matching: GRB2, TIAM1, RALGDS, PDK1, TBK1, RHO

Caption: Growth factors binding to their cell surface receptors activate guanine exchange factors (GEF) such as SOS (son of sevenless) that are attached by the adaptor protein GRB2 (growth-factor-receptor bound protein 2). SOS stimulates the release of bound GDP from RAS, and it is exchanged for GTP, leading to the active RAS-GTP conformation. The GTPase-activating proteins (GAP) can bind to RAS-GTP and accelerate the conversion of RAS-GTP to RAS-GDP (guanosine diphosphate), which terminates signaling. Mutated RAS is constitutively active in the RAS-GTP conformation. Activated RAS regulates multiple cellular functions through effectors including the Raf-MEK-ERK pathway, PI3K, RALGDS, RALGDS-like gene (RLG) and RGL2.
